A biochemical reaction

Equation:
UDP-N-acetyl-alpha-D-glucosamine + 2-Deoxystreptamine <=> UDP + 2'-N-Acetylparomamine

Compounds:
- UDP (C00015, C9H14N2O12P2)
- UDP-N-acetyl-alpha-D-glucosamine (C00043, C17H27N3O17P2)
- 2-Deoxystreptamine (C02627, C6H14N2O3)
- 2'-N-Acetylparomamine (C17582, C14H27N3O8)

Substrate-product pairs:
- UDP / UDP-N-acetyl-alpha-D-glucosamine (RC00005)
- 2-Deoxystreptamine / 2'-N-Acetylparomamine (RC00049)

Pathways:
- Neomycin, kanamycin and gentamicin biosynthesis (map00524)
- Biosynthesis of secondary metabolites (map01110)

The reaction described above: UDP-N-acetyl-alpha-D-glucosamine:2-deoxystreptamine N-acetyl-D-glucosaminyltransferase
KEGG reaction R08894

Enzymes:
- 2-deoxystreptamine N-acetyl-D-glucosaminyltransferase (EC 2.4.1.283)

Orthologs:
- 2-deoxystreptamine N-acetyl-D-glucosaminyltransferase / 2-deoxystreptamine glucosyltransferase (btrM, neoD, K13550)

Cross-references:
- RHEA: 33950
